Pathway: L-tryptophan biosynthesis
Organism: Rhodococcus opacus (strain B4)

Class: Amino-acid biosynthesis

Sub-pathway: L-tryptophan from chorismate
Step 2 of 5: Anthranilate phosphoribosyltransferase, gene trpD (ROP_08560), UniProt C1AU95, EC 2.4.2.18
  N-(5-phospho-beta-D-ribosyl)anthranilate + diphosphate = 5-phospho-alpha-D-ribose 1-diphosphate + anthranilate [RHEA:11768]
  Cofactors: Mg(2+)
  Evidence for the pathway: by sequence model
Step 4 of 5: Indole-3-glycerol phosphate synthase, gene trpC (ROP_07400), UniProt C1AT55, EC 4.1.1.48
  1-(2-carboxyphenylamino)-1-deoxy-D-ribulose 5-phosphate + H(+) = (1S,2R)-1-C-(indol-3-yl)glycerol 3-phosphate + CO2 + H2O [RHEA:23476]
  Evidence for the pathway: by sequence model
